microRNA: hsa-miR-7110-5p
Species: Homo sapiens
Database: miRTarBase
Content: experimentally tested microRNA to target interactions; genes are those of the organism named

Weak evidence from HITS-CLIP, PMID 19536157 (1):
HACD4

Weak evidence from HITS-CLIP, PMID 23706177 (1):
- DBT (dihydrolipoamide branched chain transacylase E2)

Weak evidence from HITS-CLIP, PMID 23824327 (3):
- POMGNT1 (protein O-linked mannose N-acetylglucosaminyltransferase 1 (beta 1,2-))
- ZDHHC20 (zDHHC palmitoyltransferase 20)
- TXNL4B (thioredoxin like 4B)

Weak evidence from HITS-CLIP, PMID 24906430 (1):
- PYGO1 (pygopus family PHD finger 1)

Weak evidence from HITS-CLIP, PMID 27418678 (5):
- GRIK2 (glutamate ionotropic receptor kainate type subunit 2)
- ZC3H12D (zinc finger CCCH-type containing 12D)
- MYO5A (myosin VA)
- ERBB3 (erb-b2 receptor tyrosine kinase 3)
- NMNAT2 (nicotinamide nucleotide adenylyltransferase 2)

Weak evidence from HITS-CLIP, PMID 28735896 (1):
ITPA

Weak evidence from PAR-CLIP, PMID 20371350 (4):
GRIN2D, PTPRF, RUNX3, TGOLN2

Weak evidence from PAR-CLIP, PMID 21572407 (3):
- GIGYF1 (GRB10 interacting GYF protein 1)
- TMEM63A (transmembrane protein 63A)
- TNRC18P2 (trinucleotide repeat containing 18 pseudogene 2)

Weak evidence from PAR-CLIP, PMID 22012620 (1):
CLASP1

Weak evidence from PAR-CLIP, PMID 22100165 (1):
ACP3

Weak evidence from PAR-CLIP, PMID 23446348 (8):
- DFFA (DNA fragmentation factor subunit alpha)
- KCNE3 (potassium voltage-gated channel subfamily E regulatory subunit 3)
- KHSRP (KH-type splicing regulatory protein)
- QSOX1 (quiescin sulfhydryl oxidase 1)
- RAB3B (RAB3B, member RAS oncogene family)
- ZBTB47 (zinc finger and BTB domain containing 47)
- ZFP30 (ZFP30 zinc finger protein)
- ZNF799 (zinc finger protein 799)

Weak evidence from PAR-CLIP, PMID 23592263 (62):
NGFR ARL8A OTUB1 UBALD1 KLF16 PNPLA6 ANK1 RICTOR PLA2G2C ZNF467 DDX39B CCDC6 ARMH3 MFRP TM9SF3 DDA1 LAMC1 C19orf53 RAB2A MID1IP1 RAB15 TPM3 TEX261 LY6E FTSJ3
CCNY UNC5B RBM28 IGFBP4 ZNF436 VSIR CAPN15 TP53 KCNK3 SESTD1 TXLNA ZC3H12B FXR2 STMN3 CALR RTN4R CDKN1A NEDD9 DCX BCL3 PLEC SAA1 CXCL16 PPP6R1 GXYLT2
VANGL1 HEMK1 CYP2B6 PHYKPL RHOXF2B RREB1 RCE1 SETD1B RUSF1 IL2RB PPM1F TRIM44

Weak evidence from PAR-CLIP, PMID 24398324 (1):
ANKRD45

Weak evidence from PAR-CLIP, PMID 26701625 (49):
AP1S1, ARHGDIA, ARL4C, ASB16, BCL2L1, CBX8, CD276, CNBP, COL1A1, CTXN1, DAB2IP, DCXR, DOT1L, DUS2, E2F4, EFNB1, FBXL19, FKBP4, FKBP8, GALNT10, GET3, GPS1, HOXA7, HOXB6, IER2,
ITGA11, LMNB2, MIDN, MTSS2, NAB2, NACC1, NFIC, NLE1, P4HB, PKM, PLD3, POLR2E, RAB1B, SCAMP4, SECISBP2L, SH3BP1, SPSB1, TCF3, TFAP4, TMEM138, TMEM51, ZBTB46, ZC3H7B, ZNF251

Weak evidence from PAR-CLIP, PMID 27292025 (8):
ATL2, GSTO1, NDUFB11, RHOB, RNF40, SGSM2, SPCS3, TLN1
